EC 2.7.7.13: mannose-1-phosphate guanylyltransferase (BRENDA) (part 1 of 4)
Reaction: GTP + alpha-D-mannose 1-phosphate = diphosphate + GDP-mannose
Class: Transferases > Transferring phosphorus-containing groups > Nucleotidyltransferases
Synonyms: BceA, BceA(J) protein, BceAJ, GDP-alpha-D-mannose pyrophosphorylase, GDP-D-mannose pyrophosphorylase, GDP-Man pyrophosphorylase, GDP-mannose pyrophosphorylase, GDP-mannose pyrophosphorylase B, GDP-ManPP, GDP-MP, GMP, GMP3, GMPase, GMPBB, GMPP, GMPP1, GMPP2, GMPP3, GMPPB, GTP-alpha-D-Man-1-P guanylyltransferase, GTP-mannose 1-phosphate guanylyltransferase, GTP-mannose-1-phosphate guanylyltransferase, guanidine diphosphomannose pyrophosphorylase, guanidine diphosphomannose pyrophoyphorylase, guanosine 5'-diphosphate-mannose pyrophosphorylase, guanosine 5'-diphospho-D-mannose pyrophosphorylase, guanosine diphosphate mannose pyrophosphorylase B, guanosine diphosphomannose pyrophosphorylase, guanosine triphosphate-mannose 1-phosphate guanylyltransferase, guanosine-diphospho-D-mannose pyrophosphorylase, guanylyltransferase, mannose 1-phosphate, LDBPK_230120, Man-1-PGTase, mannose 1-phosphate guanylyltransferase (guanosine triphosphate), mannose-1-phosphate guanyl transferase, mannose-1-phosphate guanyltransferase beta, mannose-1-phosphate guanylyltransferase, More, MPG, MPG transferase, multiple sugar-1-P NTase, Os01g0847200, Os03g0268400, OsVTC1-1, OsVTC1-3, OsVTC1-8, PFManC, PH0925, PH0925 protein, PIM-GMP, PpGMP, RfbM, VCT1-1, VCT1-3, VTC1-1, VTC1-3
BRENDA pathways: d-mannose degradation
KEGG pathways: Amino sugar and nucleotide sugar metabolism; Biosynthesis of secondary metabolites; Fructose and mannose metabolism; Starch and sucrose metabolism
MetaCyc pathways: CMP-legionaminate biosynthesis I; GDP-alpha-D-glucose biosynthesis; GDP-mannose biosynthesis

Protein:
- Arthrobacter sp., Sus scrofa, Salmonella enterica, Mycolicibacterium smegmatis, Helicobacter pylori, Kluyveromyces lactis, Saccharolobus solfataricus, Saccharolobus solfataricus P2, Arabidopsis thaliana, Leptospira interrogans serovar Copenhageni, Leishmania major, Arabidopsis thaliana Col-0, Solanum lycopersicum, Pyrococcus furiosus, Solanum tuberosum, Homo sapiens, Leishmania donovani, Leishmania mexicana [Elling 1996, Szumilo 1993, Smoot 1985, Fey 1998, Ning 1999, Ning 2000, Watt 2000, Wu 2002, Uccelletti 2005, Sacchetti 2004, Dowdle 2007, Asencion Diez 2010, Barth 2010, Qin 2008, Lackovic 2010, Zou 2012, Kempinski 2011, Cronje 2012, Li 2013, Zhang 2013a, Pomel 2019]
- DSM 3638; Pyrococcus furiosus [Mizanur 2009]
- NRRL B1973; Arthrobacter sp., Arthrobacter sp. NRRL B1973 [Preiss 1964]
- acerola; Malpighia glabra [Badejo 2007a]
- genotypes Pokkali and IR64, gene OsMPG1; Oryza sativa [Kumar 2012]
- group B; Salmonella enterica [Elling 1996]
- loss of virulence after deletion of GDPmannose pyrophosphorylase gene; Leishmania mexicana [Garami 2001]
- A0EJL9; Malpighia glabra [Badejo 2007b]
- algA (P07874) (enzyme is encoded by the algA gene); Pseudomonas aeruginosa [May 1994]
- algA (P07874) (phosphomannose isomerase-guanosine 5'-diphospho-D-mannose pyrophosphorylase is a bifunctional enzyme catalyzing both phosphomannose isomerase, i.e. PIM, and guanosine 5'-diphospho-D-mannose pyrophosphorylase, i.e. GMP, reactions); Pseudomonas aeruginosa [Shinabarger 1991]
- bceA (B4EMQ6) (gene bceA); Burkholderia cenocepacia [Sousa 2008]
- bceA (Q06XM8); Burkholderia cepacia, Burkholderia cepacia IST408 [Sousa 2007b]
- bceA (Q06XM8) (bceA (Q06XM8): gene bceA); Burkholderia cepacia, Burkholderia cepacia IST408 [Sousa 2007a]
- CGC21_17635;LDBPK_230120 (E9BG32); Leishmania donovani, Leishmania donovani BPK282A1 [Daligaux 2016]
- CYT1 (O22287); Arabidopsis thaliana [Zhao 2016]
- CYT1 (O22287), At4g30570 (Q8H1Q7), At3g55590 (Q9M2S0) (CYT1 (O22287): syncytia induced by nematode Heterodera schachtii; At4g30570 (Q8H1Q7): syncytia induced by nematode Heterodera schachtii; At3g55590 (Q9M2S0): syncytia induced by nematode Heterodera schachtii); Arabidopsis thaliana [Siddique 2009]
- GDPMP (A4I048) (clone JPCM5 (MCAN/ES/98/LLM-877)); Leishmania infantum [Pomel 2012]
- gds (B9WNA1); Trypanosoma brucei [Denton 2010]
- GMP (Q6J1L7); Solanum lycopersicum [Zhang 2013b]
- gmppB (Q54K39) (SGN-U568547); Solanum lycopersicum [Zhang 2013a]
- gmppb (Q6DBU5); Danio rerio [Carss 2013a]
- GMPPB (Q9Y5P6); Homo sapiens [Carss 2013a, Daligaux 2016, Carss 2013b]
- mpg1 (O74624); Trichoderma reesei [Kruszewska 1998]
- mpg1 (O74624) (also known as hypocrea jecorina); Trichoderma reesei [Zakrzewska 2003]
- MPG1 (O93827); Candida albicans [Ohta 2000]
- mpg1 (Q4U3E8) (strain YJ-407, gene Afsrb1); Aspergillus fumigatus, Aspergillus fumigatus Af293 [Jiang 2008]
- MPG1 (Q9Y725); [Candida] glabrata [Ohta 2000]
- Os03g0268400 (Q84JH5), Os01g0847200 (Q941T9); Oryza sativa Japonica Group [Qin 2016b]
- Os08g0237200 (Q6Z9A3), Os03g0268400 (Q84JH5), Os01g0847200 (Q941T9) (Os08g0237200 (Q6Z9A3): OsVTC1-8 or GMPP3; Os03g0268400 (Q84JH5): OsVTC1-3 or GMPP1; Os01g0847200 (Q941T9): OsVTC1-1 or GMPP2); Oryza sativa Japonica Group [Qin 2016a]
- PH0925 (O58649); Pyrococcus horikoshii ATCC 700860, Pyrococcus horikoshii [Akutsu 2015, Gogoi 2020]
- PH0925 (O58649) (PH0925 (O58649): bifunctional enzyme with phosphomannose isomerase and sugar-1-phosphate nucleotidylyltransferase activities, EC 5.3.1.8 and EC 2.7.7.13, respectively); Pyrococcus horikoshii [Akutsu 2015]
- PH0925 (O58649) (bifunctional enzyme with phosphomannose isomerase and sugar-1-phosphate nucleotidylyltransferase activities, EC 5.3.1.8 and EC 2.7.7.13, respectively); Pyrococcus horikoshii DSM 12428 [Akutsu 2015]
- PSA1 (P41940) (GDP-mannose pyrophosphorylase is encoded by VIG9); Saccharomyces cerevisiae [Hashimoto 1997]
- PSA1 (P41940) (Saccharomyces cerevisiae genome database: U24437; overexpression corrects defects in dolichol-linked saccharide formation and protein glycosylation); Saccharomyces cerevisiae [Janik 2003]
- PSA1 (P41940) (a S288C strain); Saccharomyces cerevisiae, Saccharomyces cerevisiae FY23 [Cronje 2012]
- Tc00.1047053503589.10 (Q4CMK4); Trypanosoma cruzi, Trypanosoma cruzi CL Brener [Zmuda 2019]
- TM_1033 (Q9X0C3); Thermotoga maritima, Thermotoga maritima MSB8 / DSM 3109 / ATCC 43589 [Pelissier 2010]

Reaction and mechanism:
- GTP + alpha-D-mannose 1-phosphate = diphosphate + GDP-mannose (PMI and GMP activities are most probably located in catalytically distinct domains); Pseudomonas aeruginosa [May 1994]
- GTP + alpha-D-mannose 1-phosphate = diphosphate + GDP-mannose (bifunctional enzyme with both phosphomannose isomerase and GDP-D-mannose pyrophosphorylase activity); Helicobacter pylori [Wu 2002]
- GTP + alpha-D-mannose 1-phosphate = diphosphate + GDP-mannose (enzyme has both phosphomannose isomerase, i.e. PIM, and guanosine 5'-diphospho-D-mannose pyrophosphorylase, i.e. GMP, activity); Pseudomonas aeruginosa [Shinabarger 1991]

Natural substrates and products:
- a bifunctional enzyme with phosphomannose isomerase (PMI), EC 5.3.1.8, and mannose-1-phosphate guanylyltransferase (Man-1-P GTase), EC 2.7.7.13, activities, which can synthesize GDP-mannose when accompanied by a phosphomannomutase/phosphoglucomutase (PMM/PGM) enzyme (PH0923). PH0925 protein is a thermostable enzyme with both PMI and multiple sugar-1-P NTase, cf. EC 2.7.7.37, activities; Pyrococcus horikoshii, Pyrococcus horikoshii DSM 12428, Pyrococcus horikoshii ATCC 700860 [Akutsu 2015]
- repression of GMPP in yeast leads to phenotypes including hyphal lysis, defective cell wall, and failure of polarized growth and branching site selection, and cell separation; Aspergillus fumigatus, Aspergillus fumigatus Af293 [Jiang 2008]
- the enzyme of Burkholderia cenocepacia, encoded by gene bceA, is bifunctional exhibiting phosphomannose isomerase and GDP-D-mannose pyrophosphorylase activities; Burkholderia cenocepacia [Sousa 2008]
- the enzyme of Burkholderia cepacia, encoded by gene bceA, is bifunctional exhibiting phosphomannose isomerase and GDP-D-mannose pyrophosphorylase activities; Burkholderia cepacia, Burkholderia cepacia IST408 [Sousa 2007a]
- truncated GDP-mannose pyrophosphorylase domain of the whole length enzyme shows almost 100fold less sugar nucleotidyltransferase activity with only GTP and mannose 1-phosphate as substrates. The enzyme accepts all five naturally occurring NTPs (ATP, CTP, GTP, dTTP and UTP) and a range of sugar-1-phosphates (glucose-, mannose-, galactose-, glucosamine-, N-acetylglucosamine- and fucose-1-phosphate); Pyrococcus furiosus [Mizanur 2009]
- diphosphate + GDP-mannose -> GTP + alpha-D-mannose 1-phosphate; Burkholderia cepacia, Burkholderia cepacia IST408, Burkholderia cenocepacia [Sousa 2007a, Sousa 2008]
- GTP + alpha-D-mannose 1-phosphate -> diphosphate + GDP-alpha-D-mannose; Pyrococcus horikoshii [Gogoi 2020]
- GTP + alpha-D-mannose 1-phosphate -> diphosphate + GDP-D-mannose; Arabidopsis thaliana [Zhao 2016]
- GTP + alpha-D-mannose 1-phosphate -> diphosphate + GDP-mannose; Leishmania major, Salmonella enterica, Thermotoga maritima, Thermotoga maritima MSB8 / DSM 3109 / ATCC 43589, Leishmania infantum, Solanum lycopersicum, Saccharomyces cerevisiae, Saccharomyces cerevisiae FY23, Pyrococcus horikoshii, Pyrococcus horikoshii DSM 12428, Pyrococcus horikoshii ATCC 700860, Homo sapiens, Oryza sativa Japonica Group [Lackovic 2010, Zou 2012, Pelissier 2010, Pomel 2012, Cronje 2012, Akutsu 2015, Carss 2013a, Qin 2016a, Zhang 2013a, Qin 2016b]
- GTP + alpha-D-mannose 1-phosphate -> GDPmannose + diphosphate; Pseudomonas aeruginosa, Salmonella enterica, Sus scrofa [May 1994, Fey 1998, Ning 2000]
- GTP + alpha-D-mannose 1-phosphate -> GDPmannose + diphosphate (overexpression leads to an increase in cellular GDPmannose levels); Trichoderma reesei [Zakrzewska 2003]
- GTP + alpha-D-mannose 1-phosphate <=> diphosphate + GDP-alpha-D-mannose; Kluyveromyces lactis [Uccelletti 2005]
- GTP + alpha-D-mannose 1-phosphate <=> diphosphate + GDP-mannose; Saccharolobus solfataricus, Saccharolobus solfataricus P2, Trypanosoma cruzi, Trypanosoma cruzi CL Brener, Homo sapiens, Leishmania donovani, Leishmania mexicana [Sacchetti 2004, Zmuda 2019, Pomel 2019]
- GTP + alpha-D-mannose 1-phosphate <=> diphosphate + GDP-mannose (regulation of the enzyme expression, overview); Saccharolobus solfataricus, Saccharolobus solfataricus P2 [Sacchetti 2004]
- GTP + alpha-D-mannose 1-phosphate <=> GDPmannose + diphosphate; Sus scrofa, Arthrobacter sp., Salmonella enterica, Arthrobacter sp. NRRL B1973, Saccharomyces cerevisiae, Trichoderma reesei, Mycolicibacterium smegmatis, Candida albicans, [Candida] glabrata [Elling 1996, Preiss 1964, Szumilo 1993, Smoot 1985, Hashimoto 1997, Kruszewska 1998, Ning 1999, Ohta 2000]
- GTP + alpha-D-mannose 1-phosphate <=> GDPmannose + diphosphate (enzyme of alginate biosynthetic pathway); Pseudomonas aeruginosa [Shinabarger 1991]
- GTP + alpha-D-mannose 1-phosphate <=> GDPmannose + diphosphate (enzyme regulates GDP-D-mannose synthesis through feedback inhibition); Helicobacter pylori [Wu 2002]

Substrates and products:
- GDP-MP high-throughput screening assay method devlopment and evaluation, overview; Leishmania major [Lackovic 2010]
- bifunctional protein, with phosphomannose isomerase and guanosine diphosphate-mannose pyrophosphorylase activities; Aspergillus fumigatus, Aspergillus fumigatus Af293 [Jiang 2008]
- enzyme can synthesize GDP-mannose when accompanied by a phosphomannomutase/phosphoglucomutase enzyme, e.g. PH0923. No substrates: fructose 1-phosphate, alpha-D-galactose 1-phosphate, N-acetyl-D-glucosamine 1-phosphate; Pyrococcus horikoshii, Pyrococcus horikoshii DSM 12428, Pyrococcus horikoshii ATCC 700860 [Akutsu 2015]
- no activity with dATP, dCTP, and dTTP, and no activity with fructose-1-phosphate, alpha-D-galactose-1-phosphate, and N-acetyl-D-glucosamine-1-phosphate; Pyrococcus horikoshii, Pyrococcus horikoshii DSM 12428, Pyrococcus horikoshii ATCC 700860 [Akutsu 2015]
- 8-Azido-GTP + glucose 1-phosphate -> 8-Azido-GDPglucose + diphosphate; Sus scrofa [Szumilo 1993]
- 8-Azido-GTP + mannose 1-phosphate -> 8-Azido-GDP mannose + diphosphate; Sus scrofa [Szumilo 1993]
- ATP + alpha-D-mannose 1-phosphate -> ADPmannose + diphosphate (recombinant beta subunit of GDPmannose pyrophosphorylase, 18% of activity with GTP); Sus scrofa [Ning 2000]
- ATP + alpha-D-mannose 1-phosphate -> alpha-ADP-mannose + diphosphate; Pyrococcus furiosus [Mizanur 2009]
- ATP + alpha-D-mannose 1-phosphate -> diphosphate + ADP-mannose (about 8% of the activity with GTP); Pyrococcus horikoshii [Akutsu 2015]
- ATP + D-mannose 1-phosphate -> diphosphate + ADP-mannose; Trypanosoma brucei [Denton 2010]
- CTP + alpha-D-mannose 1-phosphate -> alpha-CDP-mannose + diphosphate; Pyrococcus furiosus [Mizanur 2009]
- CTP + alpha-D-mannose 1-phosphate -> diphosphate + CDP-alpha-D-mannose (recombinant beta subunit of GDPmannose pyrophosphorylase, 7% of activity with GTP); Sus scrofa [Ning 2000]
- CTP + alpha-D-mannose 1-phosphate -> diphosphate + CDP-mannose (about 8% of the activity with GTP); Pyrococcus horikoshii [Akutsu 2015]
- D-mannose 1-phosphate + GTP -> GDP-D-mannose + diphosphate; Arabidopsis thaliana [Dowdle 2007]
- dGTP + alpha-D-mannose 1-phosphate -> dGDPmannose + diphosphate (34% of the activity with GTP); Sus scrofa [Smoot 1985]
- dGTP + alpha-D-mannose 1-phosphate -> diphosphate + dGDP-mannose (high activity); Pyrococcus horikoshii [Akutsu 2015]
- dGTP + alpha-D-mannose 1-phosphate <=> dGDPmannose + diphosphate (8% of activity with GDP-mannose); Arthrobacter sp., Arthrobacter sp. NRRL B1973 [Preiss 1964]
- diphosphate + GDP-alpha-D-mannose -> GTP + alpha-D-mannose 1-phosphate; Burkholderia cepacia, Burkholderia cepacia IST408 [Sousa 2007b]
- diphosphate + GDP-mannose -> GTP + alpha-D-mannose 1-phosphate; Burkholderia cepacia, Burkholderia cepacia IST408 [Sousa 2007b]
- dTTP + alpha-D-mannose 1-phosphate -> alpha-dTDP-mannose + diphosphate; Pyrococcus furiosus [Mizanur 2009]
- GDP-glucose + diphosphate <=> D-glucose 1-phosphate + GTP (most effective substrate in direction of nucleoside triphosphate formation, in the reverse direction GTP is a better glucose acceptor than ITP); Sus scrofa [Szumilo 1993]
- GDP-mannose + diphosphate <=> GTP + D-mannose 1-phosphate; Saccharolobus solfataricus, Saccharolobus solfataricus P2 [Sacchetti 2004]
- GDPmannose + diphosphate <=> ? (61% of the activity with GDPglucose); Sus scrofa [Szumilo 1993]
- GTP + 2-deoxy-alpha-D-glucose-1-phosphate -> GDP-2-deoxy-alpha-D-glucose + diphosphate (recombinant GDPmannose pyrophosphorylase, 15% of activity with mannose 1-phosphate); Salmonella enterica [Watt 2000]
- GTP + 2-O-methyl-alpha-D-mannose 1-phosphate -> diphosphate + GDP-2-O-methyl-alpha-D-mannose; Salmonella enterica [Zou 2012]
- GTP + 3-deoxy-alpha-D-arabino-hexose-1-phosphate -> GDP-3-deoxy-alpha-D-arabino-hexose + diphosphate (recombinant GDPmannose pyrophosphorylase, 70% of activity with mannose 1-phosphate); Salmonella enterica [Watt 2000]
- GTP + 3-O-methyl-alpha-D-mannose 1-phosphate -> diphosphate + GDP-3-O-methyl-alpha-D-mannose; Salmonella enterica [Zou 2012]
- GTP + 4-deoxy-alpha-D-lyxo-hexose 1-phosphate -> GDP-4-deoxy-alpha-D-lyxo-hexose + diphosphate; Salmonella enterica [Watt 2000]
- GTP + 4-deoxy-alpha-D-lyxo-hexose-1-phosphate -> GDP-4-deoxy-alpha-D-lyxo-hexose + diphosphate (recombinant GDPmannose pyrophosphorylase, 22% of activity with mannose 1-phosphate); Salmonella enterica [Watt 2000]
- GTP + 4-O-methyl-alpha-D-mannose 1-phosphate -> diphosphate + GDP-4-O-methyl-alpha-D-mannose; Salmonella enterica [Zou 2012]
- GTP + 6-O-methyl-alpha-D-mannose 1-phosphate -> diphosphate + GDP-6-O-methyl-alpha-D-mannose; Salmonella enterica [Zou 2012]
- GTP + alpha-D-galactose 1-phosphate -> GDP-alpha-D-galactose + diphosphate; Pyrococcus furiosus [Mizanur 2009]
- GTP + alpha-D-glucosamine 1-phosphate -> alpha-GDP-glucosamine + diphosphate; Pyrococcus furiosus [Mizanur 2009]
- GTP + alpha-D-glucosamine 1-phosphate -> diphosphate + GDP-alpha-D-glucosamine; Pyrococcus horikoshii [Akutsu 2015]
- GTP + alpha-D-glucose 1-phosphate -> alpha-GDP-glucose + diphosphate; Pyrococcus furiosus [Mizanur 2009]
- GTP + alpha-D-glucose 1-phosphate -> diphosphate + GDP-glucose; Pyrococcus furiosus [Mizanur 2009]
- GTP + alpha-D-lyxose-1-phosphate -> GDP-alpha-D-lyxose + diphosphate; Salmonella enterica [Watt 2000]
- GTP + alpha-D-lyxose-1-phosphate -> GDPalpha-D-lyxose + diphosphate (recombinant GDPmannose pyrophosphorylase, 12% of activity with mannose 1-phosphate); Salmonella enterica [Watt 2000]
- GTP + alpha-D-mannose 1-phosphate + GTP -> diphosphate + GDP-alpha-D-mannose; Arabidopsis thaliana [Qin 2008]
- GTP + alpha-D-mannose 1-phosphate -> diphosphate + GDP-alpha-D-mannose; Burkholderia cepacia, Burkholderia cepacia IST408, Malpighia glabra, Salmonella enterica, Homo sapiens [Sousa 2007a, Badejo 2007a, Zou 2012, Carss 2013b]
- GTP + alpha-D-mannose 1-phosphate -> diphosphate + GDP-mannose; Pseudomonas aeruginosa, Salmonella enterica, Arthrobacter sp., Arthrobacter sp. NRRL B1973, Mycolicibacterium smegmatis, Helicobacter pylori, Pyrococcus furiosus, Leptospira interrogans serovar Copenhageni, Solanum tuberosum [May 1994, Shinabarger 1991, Elling 1996, Preiss 1964, Fey 1998, Ning 1999, Watt 2000, Wu 2002, Mizanur 2009, Asencion Diez 2010, Zhang 2013a]
- GTP + alpha-D-mannose 1-phosphate -> diphosphate + GDP-mannose (best substrate); Pyrococcus horikoshii [Akutsu 2015]
- GTP + alpha-D-mannose 1-phosphate -> GDPmannose + diphosphate; Saccharomyces cerevisiae [Janik 2003]
- GTP + alpha-D-mannose 1-phosphate -> GDPmannose + diphosphate (recombinant 37000 Da beta subunit of GDP-mannose pyrophosphorylase has only little GDPglucose synthetic activity but high GDP mannose synthetic activity); Sus scrofa [Ning 2000]
- GTP + alpha-D-mannose 1-phosphate <=> alpha-GDP-mannose + diphosphate (in the presence of diphosphatase); Pyrococcus furiosus [Mizanur 2009]
- GTP + alpha-D-mannose 1-phosphate <=> diphosphate + GDP-alpha-D-mannose (60% activity with ITP, 2% activity with UTP, 1% activity with glucose-1-phosphate, and 2% activity with ATP and glucose-1-phosphate); Leptospira interrogans serovar Copenhageni [Asencion Diez 2010]
- GTP + alpha-D-mannose 1-phosphate <=> diphosphate + GDP-mannose (the enzyme shows high specificity for synthesizing GDP-mannose, D-glucose 1-phosphate instead of alpha-D-mannose 1-phosphate is a poor substrate); Saccharolobus solfataricus, Saccharolobus solfataricus P2 [Sacchetti 2004]
- GTP + alpha-D-mannose 1-phosphate <=> GDPmannose + diphosphate; Helicobacter pylori [Wu 2002]
- GTP + alpha-D-mannose 1-phosphate <=> GDPmannose + diphosphate (equilibrium constant: 2.5); Arthrobacter sp., Arthrobacter sp. NRRL B1973 [Preiss 1964]
- GTP + alpha-D-mannose 1-phosphate <=> GDPmannose + diphosphate (no activity with ATP, CTP, TTP, UTP, ADP-alpha-D-glucose, ADP-alpha-D-mannose, CDP-alpha-D-choline, CDP-alpha-D-glucose, CDP-beta-L-fucose, GDP-alpha-D-glucose, dTPP-alpha-D-glucose, IDP-alpha-D-galactose, UDP-alpha-D-glucose, UDP-N-acetyl-alpha-D-glucosamine, UDP-alpha-D-mannose); Sus scrofa [Smoot 1985]
- GTP + alpha-D-mannose 1-phosphate <=> GDPmannose + diphosphate (no activity with GDP-D-glucose, ADP-D-mannose and UDP-D-mannose); Pseudomonas aeruginosa [Shinabarger 1991]
- GTP + alpha-D-mannose 1-phosphate <=> GDPmannose + diphosphate (no activity with glucose 1-phosphate, UTP, ATP and CTP); Mycolicibacterium smegmatis [Ning 1999]
- GTP + alpha-D-mannose 1-phosphate <=> GDPmannose + diphosphate (specific for mannose); Sus scrofa [Smoot 1985]
- GTP + alpha-L-fucose 1-phosphate -> GDP-alpha-L-fucose + diphosphate; Pyrococcus furiosus [Mizanur 2009]
- GTP + alpha-N-acetyl-D-glucosamine 1-phosphate -> GDP-alpha-N-acetyl-D-glucosamine + diphosphate; Pyrococcus furiosus [Mizanur 2009]
- GTP + D-mannose 1-phosphate -> diphosphate + GDP-mannose; Trypanosoma brucei [Denton 2010]
- GTP + D-mannose 1-phosphate <=> diphosphate + GDP-mannose; Saccharolobus solfataricus, Saccharolobus solfataricus P2 [Sacchetti 2004]
- IDPmannose + diphosphate <=> ITP + mannose 1-phosphate (72% of activity with GDPglucose); Sus scrofa [Szumilo 1993]
- ITP + alpha-D-mannose 1-phosphate -> IDPmannose + diphosphate (44% of the activity with GTP); Sus scrofa [Smoot 1985]
- ITP + alpha-D-mannose 1-phosphate -> IDPmannose + diphosphate (recombinant beta subunit of GDPmannose pyrophosphorylase, 20% of activity with GTP); Sus scrofa [Ning 2000]
- ITP + alpha-D-mannose 1-phosphate <=> IDPmannose + diphosphate (11% of activity with GDP-mannose); Arthrobacter sp., Arthrobacter sp. NRRL B1973 [Preiss 1964]
- ITP + alpha-D-mannose 1-phosphate <=> IDPmannose + diphosphate (15-20% of activity with GTP); Mycolicibacterium smegmatis [Ning 1999]
- ITP + alpha-D-mannose 1-phosphate <=> IDPmannose + diphosphate (ITP is more effective than GTP with mannose 1-phosphate); Sus scrofa [Szumilo 1993]
- ITP + glucose 1-phosphate -> IDP-glucose + diphosphate; Sus scrofa [Szumilo 1993]
- UTP + alpha-D-mannose 1-phosphate -> alpha-UDP-mannose + diphosphate; Pyrococcus furiosus [Mizanur 2009]
- UTP + alpha-D-mannose 1-phosphate -> diphosphate + UDP-mannose (about 8% of the activity with GTP); Pyrococcus horikoshii [Akutsu 2015]
- UTP + alpha-D-mannose 1-phosphate -> UDPmannose + diphosphate (recombinant beta subunit of GDPmannose pyrophosphorylase, 12% of activity with GTP); Sus scrofa [Ning 2000]

References:
[May 1994] May, T.B.; Shinabarger, D.; Boyd, A.; Chakrabarty, A.M. Identification of amino acid residues involved in the activity of phosphomannose isomerase-guanosine 5'-diphospho-D-mannose pyrophosphorylase. A bifunctional enzyme in the alginate biosynthetic pathway of Pseudomonas aeruginosa (1994), J. Biol. Chem., 269, 4872-4877.
[Shinabarger 1991] Shinabarger, D.; Berry, A.; May, T.B.; Rothmel, R.; Fialho, A.; Chakrabarty, A.M. Purification and characterization of phosphomannose isomerase-guanosine diphospho-D-mannose pyrophosphorylase. A bifunctional enzyme in the alginate biosynthetic pathway of Pseudomonas aeruginosa (1991), J. Biol. Chem., 266, 2080-2088.
[Elling 1996] Elling, L.; Ritter, J.E.; Verseck, S. Expression, purification and characterization of recombinant phosphomannomutase and GDP-alpha-D-mannose pyrophosphorylase from Salmonella enterica, group B, for the synthesis of GDP-alpha-D-mannose from D-mannose (1996), Glycobiology, 6, 591-597.
[Preiss 1964] Preiss, J.; Wood, E. Sugar nucleotide reactions in Arthrobacter. I. Guanosine diphosphate mannose pyrophosphorylase: purification and properties (1964), J. Biol. Chem., 239, 3119-3126.
[Szumilo 1993] Szumilo, T.; Drake, R.R.; York, J.L.; Elbein, A.D. GDP-mannose pyrophosphorylase. Purification to homogeneity, properties, and utilization to prepare photoaffinity analogs (1993), J. Biol. Chem., 268, 17943-17950.
[Smoot 1985] Smoot, J.W.; Serif, G.S. Purification of GTP:alpha-D-mannose-1-phosphate guanyltransferase (1985), Eur. J. Biochem., 148, 83-87.
[Hashimoto 1997] Hashimoto, H.; Sakakibara, A.; Yamasaki, M.; Yoda, K. Saccharomyces cerevisiae VIG9 encodes GDP-mannose pyrophosphorylase, which is essential for protein glycosylation (1997), J. Biol. Chem., 272, 16308-16314.
[Fey 1998] Fey, S.; Elling, L.; Kragl, U. The cofactor Mg2+ - a key switch for effective continuous enzymic production of GDP-mannose using recombinant GDP-mannose pyrophosphorylase (1998), Carbohydr. Res., 305, 475-481.
[Kruszewska 1998] Kruszewska, J.S.; Saloheimo, M.; Penttila, M.; Palamarczyk, G. Isolation of a Trichoderma reesei cDNA encoding GTP: a-D-mannose-1-phosphate guanyltransferase involved in early steps of protein glycosylation (1998), Curr. Genet., 33, 445-450.
[Ning 1999] Ning, B.; Elbein, A.D. Purification and properties of mycobacterial GDP-mannose pyrophosphorylase (1999), Arch. Biochem. Biophys., 362, 339-345.
[Ohta 2000] Ohta, A.; Chibana, H.; Arisawa, M.; Sudoh, M. The VIG9 gene products from the human pathogenic fungi Candida albicans and Candida glabrata encode GDP-mannose pyrophosphorylase (2000), Biochim. Biophys. Acta, 1475, 265-272.
[Ning 2000] Ning, B.; Elbein, A.D. Cloning, expression and characterization of the pig liver GDP-mannose pyrophosphorylase: evidence that GDP-mannose and GDP-Glc pyrophosphorylases are different proteins (2000), Eur. J. Biochem., 267, 6866-6874.
[Watt 2000] Watt, G.M.; Flitsch, S.L.; Fey, S.; Elling, L.; Kragl, U. The preparation of deoxy derivatives of mannose-1-phosphate and their substrate specificity towards recombinant GDP-mannose pyrophosphorylase from Salmonella enterica, group B (2000), Tetrahedron, 11, 621-628.
[Garami 2001] Garami, A.; Ilg, T. Disruption of mannose activation in Leishmania mexicana: GDP-mannose pyrophosphorylase is required for virulence, but not for viability (2001), EMBO J., 20, 3657-3666.
[Wu 2002] Wu, B.; Zhang, Y.; Zheng, R.; Guo, C.; Wang, P.G. Bifunctional phosphomannose isomerase/GDP-D-mannose pyrophosphorylase is the point of control for GDP-D-mannose biosynthesis in Helicobacter pylori (2002), FEBS Lett., 519, 87-92.
[Janik 2003] Janik, A.; Sosnowska, M.; Kruszewska, J.; Krotkiewski, H.; Lehle, L.; Palamarczyk, G. Overexpression of GDP-mannose pyrophosphorylase in Saccharomyces cerevisiae corrects defects in dolichol-linked saccharide formation and protein glycosylation (2003), Biochim. Biophys. Acta, 1621, 22-30.
[Zakrzewska 2003] Zakrzewska, A.; Palamarczyk, G.; Krotkiewski, H.; Zdebska, E.; Saloheimo, M.; Penttila, M.; Kruszewska, J.S. Overexpression of the gene encoding GTP:mannose-1-phosphate guanyltransferase, mpg1, increases cellular GDP-mannose levels and protein mannosylation in Trichoderma reesei (2003), Appl. Environ. Microbiol., 69, 4383-4389.
[Uccelletti 2005] Uccelletti, D.; Staneva, D.; Rufini, S.; Venkov, P.; Palleschi, C. Enhanced secretion of heterologous proteins in Kluyveromyces lactis by overexpression of the GDP-mannose pyrophosphorylase, KlPsa1p (2005), FEMS Yeast Res., 5, 735-746.
[Sacchetti 2004] Sacchetti, S.; Bartolucci, S.; Rossi, M.; Cannio, R. Identification of a GDP-mannose pyrophosphorylase gene from Sulfolobus solfataricus (2004), Gene, 332, 149-157.
[Sousa 2007a] Sousa, S.A.; Moreira, L.M.; Wopperer, J.; Eberl, L.; Sa-Correia, I.; Leitao, J.H. The Burkholderia cepacia bceA gene encodes a protein with phosphomannose isomerase and GDP-D-mannose pyrophosphorylase activities (2007), Biochem. Biophys. Res. Commun., 353, 200-206.
[Dowdle 2007] Dowdle, J.; Ishikawa, T.; Gatzek, S.; Rolinski, S.; Smirnoff, N. Two genes in Arabidopsis thaliana encoding GDP-l-galactose phosphorylase are required for ascorbate biosynthesis and seedling viability (2007), Plant J., 52, 673689.
[Badejo 2007a] Badejo, A.A.; Jeong, S.T.; Goto-Yamamoto, N.; Esaka, M. Cloning and expression of GDP-d-mannose pyrophosphorylase gene and ascorbic acid content of acerola (Malpighia glabra L.) fruit at ripening stages (2007), Plant Physiol. Biochem., 45, 665-672.
[Sousa 2008] Sousa, S.A.; Moreira, L.M.; Leitao, J.H. Functional analysis of the Burkholderia cenocepacia J2315 BceAJ protein with phosphomannose isomerase and GDP-D-mannose pyrophosphorylase activities (2008), Appl. Microbiol. Biotechnol., 80, 1015-1022.
[Mizanur 2009] Mizanur, R.M.; Pohl, N.L.B. Phosphomannose isomerase/GDP-mannose pyrophosphorylase from Pyrococcus furiosus: a thermostable biocatalyst for the synthesis of guanidinediphosphate-activated and mannose-containing sugar nucleotides (2009), Org. Biomol. Chem., 7, 2135-2139.
[Jiang 2008] Jiang, H.; Ouyang, H.; Zhou, H.; Jin, C. GDP-mannose pyrophosphorylase is essential for cell wall integrity, morphogenesis and viability of Aspergillus fumigatus (2008), Microbiology, 154, 2730-2739.
[Siddique 2009] Siddique, S.; Endres, S.; Atkins, J.M.; Szakasits, D.; Wieczorek, K.; Hofmann, J.; Blaukopf, C.; Urwin, P.E.; Tenhaken, R.; Grundler, F.M.; Kreil, D.P.; Bohlmann, H. Myo-inositol oxygenase genes are involved in the development of syncytia induced by Heterodera schachtii in Arabidopsis roots (2009), New Phytol., 184, 457-472.
[Asencion Diez 2010] Asencion Diez, M.D.; Demonte, A.; Giacomelli, J.; Garay, S.; Rodrigues, D.; Hofmann, B.; Hecht, H.J.; Guerrero, S.A.; Iglesias, A.A. Functional characterization of GDP-mannose pyrophosphorylase from Leptospira interrogans serovar Copenhageni (2010), Arch. Microbiol., 192, 103-114.
[Denton 2010] Denton, H.; Fyffe, S.; Smith, T.K. GDP-Mannose pyrophosphorylase is essential in the bloodstream form of Trypanosoma brucei (2010), Biochem. J., 425, 603-614.
[Barth 2010] Barth, C.; Gouzd, Z.A.; Steele, H.P.; Imperio, R.M. A mutation in GDP-mannose pyrophosphorylase causes conditional hypersensitivity to ammonium, resulting in Arabidopsis root growth inhibition, altered ammonium metabolism, and hormone homeostasis (2010), J. Exp. Bot., 61, 379-394.
[Qin 2008] Qin, C.; Qian, W.; Wang, W.; Wu, Y.; Yu, C.; Jiang, X.; Wang, D.; Wu, P. GDP-mannose pyrophosphorylase is a genetic determinant of ammonium sensitivity in Arabidopsis thaliana (2008), Proc. Natl. Acad. Sci. USA, 105, 18308-18313.
[Lackovic 2010] Lackovic, K.; Parisot, J.P.; Sleebs, N.; Baell, J.B.; Debien, L.; Watson, K.G.; Curtis, J.M.; Handman, E.; Street, I.P.; Kedzierski, L. Inhibitors of Leishmania GDP-mannose pyrophosphorylase identified by high-throughput screening of small-molecule chemical library (2010), Antimicrob. Agents Chemother., 54, 1712-1719.
[Zou 2012] Zou, L.; Zheng, R.B.; Lowary, T.L. Studies on the substrate specificity of a GDP-mannose pyrophosphorylase from Salmonella enterica (2012), Beilstein J. Org. Chem., 8, 1219-1226.
[Pelissier 2010] Pelissier, M.C.; Lesley, S.A.; Kuhn, P.; Bourne, Y. Structural insights into the catalytic mechanism of bacterial guanosine-diphospho-D-mannose pyrophosphorylase and its regulation by divalent ions (2010), J. Biol. Chem., 285, 27468-27476.
[Pomel 2012] Pomel, S.; Rodrigo, J.; Hendra, F.; Cave, C.; Loiseau, P.M. In silico analysis of a therapeutic target in Leishmania infantum: the guanosine-diphospho-D-mannose pyrophosphorylase (2012), Parasite, 19, 63-70.
[Kempinski 2011] Kempinski, C.F.; Haffar, R.; Barth, C. Toward the mechanism of NH4+ sensitivity mediated by Arabidopsis GDP-mannose pyrophosphorylase (2011), Plant Cell Environ., 34, 847-858.
[Kumar 2012] Kumar, R.; Mustafiz, A.; Sahoo, K.K.; Sharma, V.; Samanta, S.; Sopory, S.K.; Pareek, A.; Singla-Pareek, S.L. Functional screening of cDNA library from a salt tolerant rice genotype Pokkali identifies mannose-1-phosphate guanyl transferase gene (OsMPG1) as a key member of salinity stress response (2012), Plant Mol. Biol., 79, 555-568.
[Cronje 2012] Cronje, C.; George, G.M.; Fernie, A.R.; Bekker, J.; Kossmann, J.; Bauer, R. Manipulation of L-ascorbic acid biosynthesis pathways in Solanum lycopersicum: elevated GDP-mannose pyrophosphorylase activity enhances L-ascorbate levels in red fruit (2012), Planta, 235, 553-564.
[Li 2013] Li, L.; Liu, Y.; Wan, Y.; Li, Y.; Chen, X.; Zhao, W.; Wang, P.G. Efficient enzymatic synthesis of guanosine 5'-diphosphate-sugars and derivatives (2013), Org. Lett., 15, 5528-5530.
[Akutsu 2015] Akutsu, J.; Zhang, Z.; Morita, R.; Kawarabayasi, Y. Identification and characterization of a thermostable bifunctional enzyme with phosphomannose isomerase and sugar-1-phosphate nucleotidylyltransferase activities from a hyperthermophilic archaeon, Pyrococcus horikoshii OT3 (2015), Extremophiles, 19, 1077-1085.
[Carss 2013a] Carss, K.J.; Stevens, E.; Foley, A.R.; Cirak, S.; Riemersma, M.; Torelli, S.; Hoischen, A.; Willer, T.; van Scherpenzeel, M.; Moore, S.A.; Messina, S.; Bertini, E.; Boennemann, C.G.; Abdenur, J.E.; Grosmann, C.M.; Kesari, A.; Punetha, J.; Quinlivan, R.; Waddell, L.B.; Young, H.K.; Wraige, E.; Yau, S.; Bro, L. et al. Mutations in GDP-mannose pyrophosphorylase B cause congenital and limb-girdle muscular dystrophies associated with hypoglycosylation of alpha-dystroglycan (2013), Am. J. Hum. Genet., 93, 29-41.
[Daligaux 2016] Daligaux, P.; Bernadat, G.; Tran, L.; Cave, C.; Loiseau, P.; Pomel, S.; Ha-Duong, T. Comparative study of structural models of Leishmania donovani and human GDP-mannose pyrophosphorylases (2016), Eur. J. Med. Chem., 107, 109-118.
[Qin 2016a] Qin, H.; Deng, Z.; Zhang, C.; Wang, Y.; Wang, J.; Liu, H.; Zhang, Z.; Huang, R.; Zhang, Z. Rice GDP-mannose pyrophosphorylase OsVTC1-1 and OsVTC1-3 play different roles in ascorbic acid synthesis (2016), Plant Mol. Biol., 90, 317-327.
[Zhang 2013a] Zhang, C.; Ouyang, B.; Yang, C.; Zhang, X.; Liu, H.; Zhang, Y.; Zhang, J.; Li, H.; Ye, Z. Reducing AsA leads to leaf lesion and defence response in knock-down of the AsA biosynthetic enzyme GDP-D-mannose pyrophosphorylase gene in tomato plant (2013), PLoS ONE, 8, e61987.
[Carss 2013b] Carss, K.J.; Stevens, E.; Foley, A.R.; Cirak, S.; Riemersma, M.; Torelli, S.; Hoischen, A.; Willer, T.; van Scherpenzeel, M.; Moore, S.A.; Messina, S.; Bertini, E.; Boennemann, C.G.; Abdenur, J.E.; Grosmann, C.M.; Kesari, A.; Punetha, J.; Quinlivan, R.; Waddell, L.B.; Young, H.K.; Wraige, E.; Yau, S.; et, al. Mutations in GDP-mannose pyrophosphorylase B cause congenital and limb-girdle muscular dystrophies associated with hypoglycosylation of alpha-dystroglycan (2013), Am. J. Hum. Genet., 93, 29-41 .
[Qin 2016b] Qin, H.; Deng, Z.; Zhang, C.; Wang, Y.; Wang, J.; Liu, H.; Zhang, Z.; Huang, R.; Zhang, Z. Rice GDP-mannose pyrophosphorylase OsVTC1-1 and OsVTC1-3 play different roles in ascorbic acid synthesis (2016), Plant Mol. Biol., 90, 317-327 .
[Zhang 2013b] Zhang, C.; Ouyang, B.; Yang, C.; Zhang, X.; Liu, H.; Zhang, Y.; Zhang, J.; Li, H.; Ye, Z. Reducing AsA leads to leaf lesion and defence response in knock-down of the AsA biosynthetic enzyme GDP-D-mannose pyrophosphorylase gene in tomato plant (2013), PLoS ONE, 8, e61987 .
[Sousa 2007b] Sousa, S.A.; Moreira, L.M.; Wopperer, J.; Eberl, L.; Sa-Correira, I.; Leitao, J.H. The Burkholderia cepacia bceA gene encodes a protein with phosphomannose isomerase and GDP-D-mannose pyrophosphorylase activities (2007), Biochem. Biophys. Res. Commun., 353, 200-206 .
[Badejo 2007b] Badejo, A.A.; Jeong, S.T.; Goto-Yamamoto, N.; Esaka, M. Cloning and expression of GDP-D-mannose pyrophosphorylase gene and ascorbic acid content of acerola (Malpighia glabra L.) fruit at ripening stages (2007), Plant Physiol. Biochem., 45, 665-672 .
[Zhao 2016] Zhao, S.; Liu, L. Expression and crystallographic studies of the Arabidopsis thaliana GDP-D-mannose pyrophosphorylase VTC1 (2016), Acta Crystallogr. Sect. F, 72, 795-798 .
[Zmuda 2019] Zmuda, F.; Shepherd, S.; Ferguson, M.; Gray, D.; Torrie, L.; De Rycker, M. Trypanosoma cruzi phosphomannomutase and guanosine diphosphate-mannose pyrophosphorylase ligandability assessment (2019), Antimicrob. Agents Chemother., 63, e01082-19 .
[Pomel 2019] Pomel, S.; Mao, W.; Ha-Duong, T.; Cave, C.; Loiseau, P. GDP-mannose pyrophosphorylase A biologically validated target for drug development against leishmaniasis (2019), Front. Cell. Infect. Microbiol., 9, 186 .
[Gogoi 2020] Gogoi, P.; Mordina, P.; Kanaujia, S.P. Exploiting the rationale behind substrate recognition by promiscuous thermophilic NDP-sugar pyrophosphorylase for expanding glycorandomization an in silico study (2020), J. Biomol. Struct. Dyn., 39, 6099-6111.